Organism: Homo sapiens

Regulation collected from pathway and interaction resources:
Binding partners, no direction known: LAGE3 [HINT, HuRI, IntAct; PMID 31481669, 33961781, 32296183]

Intercellular roles and location: intracellular

Target: GON7
Identifier: Q9BXV9
Protein name: EKC/KEOPS complex subunit GON7